MNXR194737: reaction in the MetaNetX namespace

Reaction: N-(1-deoxy-D-fructos-1-yl)-L-valine (MNXM1133004) + ATP (MNXM3) = Fructosevaline 6-phosphate (MNXM1137169) + ADP (MNXM40333)
Not balanced or not checked.
EC numbers: 2.7.1

The same reaction in each source database:
- SABIO-RK 15269: ATP + Fructosevaline = ADP + Fructosevaline 6-phosphate
